MNXR165778: enoyl-CoA hydratase

Reaction: a (2E)-enoyl-CoA + H2O = a (3S)-3-hydroxyacyl-CoA
Not balanced or not checked.
Compounds:
- a (2E)-enoyl-CoA (MNXM1364410; chebi:58856), C24H33N7O17P3S*, charge -4, SMILES [*]/C=C/C(=O)SCCNC(=O)CCNC(=O)[C@H](O)C(C)(C)COP(=O)([O-])OP(=O)([O-])OC[C@H]1O[C@@H](N2C=NC3=C2N=CN=C3N)[C@H](O)[C@@H]1OP(=O)([O-])[O-]
- H2O (WATER; mnx:WATER), H2O, charge 0, SMILES [H]O[H]
- a (3S)-3-hydroxyacyl-CoA (MNXM729189; chebi:57318), C24H35N7O18P3S*, charge -4, SMILES [*][C@H](O)CC(=O)SCCNC(=O)CCNC(=O)[C@H](O)C(C)(C)COP(=O)([O-])OP(=O)([O-])OC[C@H]1O[C@@H](N2C=NC3=C2N=CN=C3N)[C@H](O)[C@@H]1OP(=O)([O-])[O-]
EC numbers: 4.2.1.17 (enoyl-CoA hydratase)

The same reaction in each source database:
- Rhea 16105: a (3S)-3-hydroxyacyl-CoA = a (2E)-enoyl-CoA + H2O
